MetaCyc pathway: adenine and adenosine salvage III

4 reactions in ModelSEED biochemistry, ordered through shared intermediates.

1. rxn00836 | IMP:diphosphate phospho-D-ribosyltransferase | PPi + IMP <=> PRPP + HYXN | EC 2.4.2.8; dG'0 7.4 +/- 0.3 kcal/mol (openTECR)
2. rxn01358 | inosine:phosphate alpha-D-ribosyltransferase | Phosphate + Inosine <=> HYXN + Ribose 1-phosphate | EC 2.4.2.1, 2.4.2.15; dG'0 2.3 +/- 0.3 kcal/mol (openTECR)
3. rxn01138 | Adenosine:phosphate alpha-D-ribosyltransferase | Phosphate + Adenosine <=> Adenine + Ribose 1-phosphate | EC 2.4.2.1; dG'0 1.7 +/- 0.9 kcal/mol (openTECR)
4. rxn01137 | Adenosine aminohydrolase | H2O + H+ + Adenosine => NH3 + Inosine | EC 3.5.4.4; dG'0 -3.5 +/- 0.6 kcal/mol (openTECR)

Classes: Adenine and Adenosine Salvage; Purine Nucleotide Salvage; Purine Nucleotide Biosynthesis; Nucleoside and Nucleotide Biosynthesis

Contained in: superpathway of purine nucleotide salvage